Glyoxylate Metabolism in Escherichia coli
Subsystem of Feist2007_EcMetabol_flux2 (BioModels MODEL3023641273), a genome-scale metabolic model of Escherichia coli. It holds 4 reactions and 4 genes.

reaction | equation | compartment | EC | gene rule | PMID
GLXCL: glyoxalate carboligase | 2 Glyoxylate + H → 2 Hydroxy 3 oxopropanoate + CO2 | cytosol | 4.1.1.47 | gcl [b0507] | -
GLYCK: glycerate kinase | ATP + R Glycerate → 3 Phospho D glycerate + ADP + H | cytosol | 2.7.1.31 | glxK [b0514] | -
GLYCLTDx: Glycolate dehydrogenase NAD | Glyoxylate + H + Nicotinamide adenine dinucleotide reduced → Glycolate + NAD+ | cytosol | 1.1.1.26, 1.1.1.29, 1.1.1.79 | ghrB [b3553] or ghrA [b1033] | -
GLYCLTDy: Glycolate dehydrogenase NADP | Glyoxylate + H + Nicotinamide adenine dinucleotide phosphate reduced → Glycolate + NADP+ | cytosol | 1.1.1.26 | ghrB [b3553] or ghrA [b1033] | -

Genes: gcl, glxK, ghrB, ghrA